Pathway figure: Molecular pathways by which WNT-Beta-Catenin and FGF regulate lung mesenchymal development
Paper: An FGF–WNT gene regulatory network controls lung mesenchyme development. Yongjun Yin, et al. Dev Biol. ;319(2):426-436. PMC2757945, Fig. 9
Candidate Homo sapiens genes, from OCR of the figure and alias matching: FGF9, CTNNB1, LEF1, CCND1

Caption: Molecular pathways by which WNT-β-Catenin and FGF regulate lung mesenchymal development. (1) At early stages of lung development (E10–E12), FGF9 is produced by lung mesothelium and epithelium and signals to mesenchymal FGFR1c and FGFR2c to maintain mesenchymal proliferation (; ). In the absence of Fgf9, expression of the mesenchymal WNT-β-Catenin pathway ligand, Wnt2a, and target gene, Lef1, was down-regulated. When FGF9 was overexpressed in airway epithelium, Wnt2a, and the β-Catenin target gene, Lef1, were both up-regulated. This suggests a signaling pathway in which mesenchymal FGFR activation regulates Wnt2a expression (2) and mesenchymal WNT-β-Catenin signaling. (3) Inactivation of mesenchymal β-Catenin resulted in decreased expression of Lef1 mRNA and protein, decreased expression of CyclinD1 and decreased mesenchymal proliferation, suggesting that mesenchymal WNT signaling could mediate, in part, FGF regulated mesenchymal proliferation. (4) Inactivation of mesenchymal β-Catenin also resulted in decreased expression of FGFR1 and FGFR2 in lung mesenchyme, suggesting that feedback through FGFR signaling may contribute to the ability of mesenchymal WNT signaling to regulate proliferation (5) and Wnt2a expression (2). (6) Wnt7b is expressed in airway epithelium and likely signals to mesenchyme to regulate WNT-β-Catenin signaling. Red stippled area represents the Wnt2a expression domain in the sub-mesothelial mesenchymal compartment.
